EXOC3 (Homo sapiens): relations recorded in Comparative Toxicogenomics Database
This database curates links between chemicals and genes. Its gene-to-gene pairs are inferred by rule, often only because both genes are linked to the same chemical, so the cited papers may not show a direct effect.

EXOC3 has its expression controlled by INS [PMID 28628672].
EXOC3 is affected by 2,2',4,4'-Tetrabromodiphenyl ether [PMID 31675489]; 2,4,6-tribromophenol [PMID 31675489]; 3,3',5,5'-tetrabromobisphenol A [PMID 31675489]; 3-isobutyl-1-methyl-7H-xanthine [PMID 28628672]; 4,4'-sulfonyldiphenol [PMID 28628672]; Arsenic [PMID 25304211]; Copper [PMID 20971185]; N(alpha)-methyl-L-tryptophan [PMID 31054353]; Nor-9-carboxy-delta9-THC [PMID 30521419]; acrolein [PMID 32699268]; acrylamide [PMID 32763439]; all-trans-retinoic acid [PMID 15498508, 33167477]; alpha-pinene [PMID 32699268]; benzo[a]pyrene [PMID 27901495]; bisphenol A [PMID 31601247, 31675489]; bisphenol F [PMID 28628672]; butan-1-ol [PMID 29432896]; cadmium atom [PMID 24376830]; caffeine [PMID 35688186]; cisplatin [PMID 21858171]; dexamethasone [PMID 28628672]; ethanol [PMID 29432896]; formaldehyde [PMID 23649840]; fulvestrant [PMID 31601247]; indometacin [PMID 28628672].
EXOC3 is affected by ivermectin [PMID 32959892]; methyl methanesulfonate [PMID 23649840]; ozone [PMID 32699268, 35430440]; phenylmercury acetate [PMID 26272509]; piroxicam [PMID 21858171]; potassium dichromate [PMID 23718831]; sodium arsenite [PMID 30528433]; tamibarotene [PMID 15498508]; volatile organic compound [PMID 32699268].